Type: protein
Organism: Homo sapiens

Curated causal relations that act on it:
- Ub:E2 (complex: E2 conjugating enzyme, Ubiquitin) up-regulates the activity of [this protein] by ubiquitination.
  Evidence (PMID 34199813; Homo sapiens): The ubiquitination process is mediated sequentially by three classes of enzymes consisting of a Ub-activating enzyme E1, a Ub-conjugating enzyme E2, and a Ub ligase E3. Ub is first activated by E1 in an adenosine 5′-triphosphate (ATP)-dependent manner t

Regulated entity: RNF34
Identifier: Q969K3
Protein name: E3 ubiquitin-protein ligase RNF34